Long non-coding RNA AC245100.4 for early diagnosis and prognostic assessment in acute pancreatitis: clinical value and inflammation-regulatory mechanisms
Long non-coding RNA AC245100.4 for early diagnosis and prognostic assessment in acute pancreatitis: clinical value and inflammation-regulatory mechanisms. Jie Chen, et al. Front Pharmacol. 2026 May 01;17(NA). PMC13176236, F5

AC245100.4-centered ceRNA network and prioritization of the core inflammatory regulatory axis. Global topology of the candidate competing endogenous RNA network integrating lncRNA, miRNA, and mRNA layers. The AC245100.4/miR-146a-5p/NLRP3 axis emerged as the highest-confidence inflammatory regulatory pathway based on directional concordance, target support, correlation structure, and disease relevance

Candidate Homo sapiens genes, from OCR of the figure and alias matching: CD14, CSF2, RELA, NLRP3, TLR4, TRAF6, MYD88, STAT1, IRF3, IRAK1, IL1B, RIPK2, IRAK2, SPP2, CXCL8, VCAM1, SELE
